Reaction: CMP (MNXM1103302) + GT1aalpha (homo sapiens) (MNXM8694) = CMP-N-acetyl-beta-neuraminate (MNXM1103953) + GD1a (homo sapiens) (MNXM11644)
Not balanced or not checked.
Compounds:
- CMP (MNXM1103302; chebi:60377), C9H12N3O8P, charge -2, SMILES NC1=NC(=O)N([C@@H]2O[C@H](COP(=O)([O-])[O-])[C@@H](O)[C@H]2O)C=C1
- GT1aalpha (homo sapiens) (MNXM8694; biggM:gt1alpha_hs), C78H127N5O47*, charge -3, SMILES [*]C(=O)N[C@@H](CO[C@@H]1O[C@H](CO)[C@@H](O[C@@H]2O[C@H](CO)[C@H](O[C@@H]3O[C@H](CO[C@]4(C(=O)[O-])C[C@H](O)[C@@H](NC(C)=O)C([C@H](O)[C@H](O)CO)O4)[C@H](O)[C@H](O[C@@H]4O[C@H](CO)[C@H](O)[C@H](O[C@]5(C(=O)[O-])C[C@H](O)[C@@H](NC(C)=O)C([C@H](O)[C@H](O)CO)O5)[C@H]4O)[C@H]3NC(C)=O)[C@H](O[C@]3(C(=O)[O-])C[C@H](O)[C@@H](NC(C)=O)C([C@H](O)[C@H](O)CO)O3)[C@H]2O)[C@H](O)[C@H]1O)[C@H](O)/C=C/CCCCCCCCCCCCC
- CMP-N-acetyl-beta-neuraminate (MNXM1103953; chebi:57812), C20H29N4O16P, charge -2, SMILES CC(=O)N[C@H]1[C@H]([C@H](O)[C@H](O)CO)O[C@](OP(=O)([O-])OC[C@H]2O[C@@H](N3C=CC(N)=NC3=O)[C@H](O)[C@@H]2O)(C(=O)[O-])C[C@@H]1O
- GD1a (homo sapiens) (MNXM11644; biggM:gd1alpha_hs)

The same reaction in each source database:
- BiGG: H+ + CMP C9H12N3O8P + GT1aalpha (homo sapiens) = CMP-N-acetylneuraminate + GD1a (homo sapiens)

Names: Alpha-N-acetylgalactosaminide alpha-2,6-sialyltransferase 2

Source identifiers: BiGG ST6GALNAC25
MetaNetX MNXR104563
